# Glycogen debranching enzyme (GDB1, YPR184W, UniProt Q06625); also called Glycogen debrancher, 4-alpha-glucanotransferase, Oligo-1,4-1,4-glucantransferase, Amylo-alpha-1,6-glucosidase, Amylo-1,6-glucosidase, Dextrin 6-alpha-D-glucosidase

Organism: Saccharomyces cerevisiae S288C
EC: 2.4.1.25, 3.2.1.33
Location: Mitochondrion. Cytoplasm
General function: Involved in catalytic activity
Specific function: Multifunctional enzyme acting as 1,4-alpha-D-glucan:1,4- alpha-D-glucan 4-alpha-D-glycosyltransferase and amylo-1,6- glucosidase in glycogen degradation

## Reactions
Glycogen + water => D-Glucose

## Pathways
Starch and sucrose metabolism (PW002481); Starch and sucrose metabolism (ec00500)

## Metabolites
D-Glucose; Glycogen; water

## Gene Ontology
Function: catalytic activity; binding; ion binding; cation binding; 4-alpha-glucanotransferase activity; glycogen debranching enzyme activity; amylo-alpha-1,6-glucosidase activity
Process: glycogen metabolic process; metabolic process; glycogen biosynthetic process; primary metabolic process; carbohydrate metabolic process; small molecule metabolic process; alcohol metabolic process; monosaccharide metabolic process; hexose metabolic process; glucose metabolic process

## References
PMID 10873545, PMID 9169875, PMID 11094287, PMID 14562095, PMID 14562106, PMID 17761666